Curated chemical-gene interactions, Comparative Toxicogenomics Database
Organism: Sus scrofa

Effects on cell and tissue processes:
- [Dietary Fats affects long-chain fatty acid metabolic process] which results in increased abundance of the compound, in Ileum (PMID 31360149)
- [Dietary Fats affects long-chain fatty acid metabolic process] which results in increased abundance of the compound, in Colon (PMID 31360149)
- Dietary Fats promotes the reaction [[Sodium Glutamate affects long-chain fatty acid metabolic process] which results in increased abundance of the compound], in Ileum (PMID 31360149)
- Dietary Fats promotes the reaction [[Sodium Glutamate affects long-chain fatty acid metabolic process] which results in increased abundance of the compound], in Colon (PMID 31360149)
- [Sodium Glutamate affects long-chain fatty acid metabolic process] which results in increased abundance of the compound, in Ileum (PMID 31360149)
- [Sodium Glutamate affects long-chain fatty acid metabolic process] which results in increased abundance of the compound, in Colon (PMID 31360149)
- Sodium Glutamate promotes the reaction [[Dietary Fats affects long-chain fatty acid metabolic process] which results in increased abundance of the compound], in Ileum (PMID 31360149)
- Sodium Glutamate promotes the reaction [[Dietary Fats affects long-chain fatty acid metabolic process] which results in increased abundance of the compound], in Colon (PMID 31360149)
- [Bungarotoxins affects metabolic process] which results in increased abundance of the compound, in Serum (PMID 34343594)

Compound: Myristic Acid (MeSH D019814)
